Vps51 (MGI:MGI:1915755)
GO-CAM causal activity model. Organism: Mus musculus.

Annotated activities:
- Vps51 acts causally upstream of or within retrograde transport, endosome to Golgi [sequence orthology: PMID 25799061]
- Vps51 acts causally upstream of or within lysosomal transport [sequence orthology: PMID 25799061]
- Vps51 has no recorded molecular function [no data found: GO_REF:0000015]
Other statements:
- Vps51 (located in membrane) [sequence orthology: PMID 25799061]
- Vps51 (located in recycling endosome) [sequence orthology: PMID 25799061]
- Vps51 (located in trans-Golgi network) [sequence orthology: PMID 25799061]
- Vps51 (part of EARP complex) [sequence orthology: PMID 25799061]
- Vps51 (part of GARP complex) [sequence orthology: PMID 25799061]